Pathway figure: Transcription map analysis of genes related to E-PL synthesis pathway (red thick arrow indicates gene upregulation by more than 2 times; red thin arrow indicates gene upregulation by 1
Paper: Transcriptional Analysis Revealing the Improvement of ε-Poly-L-lysine Production from Intracellular ROS Elevation after Botrytis cinerea Induction. Chen Zhang, et al. J Fungi (Basel). 2024 May;10(5). PMC11122054, F5
Candidate Homo sapiens genes, from OCR of the figure and alias matching: TBX5, FBXW11, MAEA, DAP, IAPP, DNPEP, ATP8A2, ETS1, ETS2, TFPI

Caption: Transcription map analysis of genes related to ε-PL synthesis pathway (red thick arrow indicates gene upregulation by more than 2 times; red thin arrow indicates gene upregulation by 1.5 to 2 times; pink thin arrow indicates gene upregulation by 1.2 to 1.5 times; blue thick arrow indicates gene downregulation by less than 2 times; blue thin arrow indicates gene downregulation by 1.5 to 2 times; green thin arrow indicates gene downregulation by 1.2 to 1.5 times, and black arrow indicates gene difference is not significant)
